Category: Fibroblast growth factor-binding protein
Organism: Homo sapiens
Source: UniProt family, family

Members (3):
1. FGFBP1, FGFBP2, FGFBP3